Relations of Homo sapiens HIGD1AP4 in Comparative Toxicogenomics Database, through Pathway Commons

HIGD1AP4 is affected by S-(1,2-dichlorovinyl)-L-cysteine [PMID 35811015]; lipopolysaccharide [PMID 35811015].